SLC3A1
Organism: Homo sapiens
Identifier: Q07837
Protein name: Amino acid transporter heavy chain SLC3A1

Regulation collected from pathway and interaction resources:
- AR (Androgen receptor) regulates transcription of SLC3A1 [HTRIdb; PMID 20610535]
- PAX8 (Paired box protein Pax-8) induces transcription of SLC3A1 [SIGNOR, TRRUST, DoRothEA confidence D; PMID 15673291]

Intercellular roles and location: cell surface, extracellular, intracellular, plasma membrane, receptor, transmembrane, transmembrane predicted, transporter